Ortholog: DNA repair protein RAD7
KEGG ortholog K15082
Symbol: RAD7

[Functional classification]
KEGG Orthology (KO) > Brite Hierarchies > Protein families: genetic information processing > DNA repair and recombination proteins
DNA repair and recombination proteins > Eukaryotic type > SSBR (single strand breaks repair) > NER (nucleotide excision repair) > GGR (global genome repair) factors > NER4 complex

[Genes in model organisms]
Saccharomyces cerevisiae (budding yeast): RAD7
Arabidopsis thaliana (thale cress): AT2G06040, AT5G21900
Schizosaccharomyces pombe (fission yeast): rhp7
Oryza sativa japonica (Japanese rice): 4345759

[References]
Yu S et al. The yeast Rad7/Rad16/Abf1 complex generates superhelical torsion in DNA that is required for nucleotide excision repair. DNA Repair (Amst) 3:277-87 (2004) doi:10.1016/j.dnarep.2003.11.004
